TPH1 (tryptophan hydroxylase 1)
Signalling relations curated in SPIKE. Organism: Homo sapiens.

- Interacts with: HTT (IP) [PMID 16713569]